Organism: Bacillus subtilis subsp. subtilis str. 168
Source: Abasy Atlas

Repressed targets (3):
- yfhQ (BSU08630), A/G-specific adenine glycosylase YfhQ: weak evidence
- fabL (BSU08650), enoyl-[acyl-carrier-protein] reductase [NADPH] FabL: weak evidence
- sspE (BSU08660), small acid-soluble spore protein gamma-type: weak evidence

Regulon: yfhP regulon
Regulator gene: BSU08620, putative membrane hydrolase
